SBML model, repository sybila/biodivine-boolean-models: Senescence Associated Secretory Phenotype

Publication: PMID 29206223

Cells and tissues are exposed to stress from numerous sources. Senescence is a protective mechanism that prevents malignant tissue changes and constitutes a fundamental mechanism of aging. It can be accompanied by a senescence associated secretory phenotype (SASP) that causes chronic inflammation. We present a Boolean network model-based gene regulatory network of the SASP, incorporating published gene interaction data. The simulation results describe current biological knowledge. The model predicts different in-silico knockouts that prevent key SASP-mediators, IL-6 and IL-8, from getting activated upon DNA damage. The NF-κB Essential Modulator (NEMO) was the most promising in-silico knockout candidate and we were able to show its importance in the inhibition of IL-6 and IL-8 following DNA-damage in murine dermal fibroblasts in-vitro. We strengthen the speculated regulator function of the NF-κB signaling pathway in the onset and maintenance of the SASP using in-silico and in-vitro approaches. We were able to mechanistically show, that DNA damage mediated SASP triggering of IL-6 and IL-8 is mainly relayed through NF-κB, giving access to possible therapy targets for SASP-accompanied diseases.

Compartments: extracellular; cytosol

Species
- Hypoxia [extracellular]: symbol S_18; fixed. Exogenous factor describing Hypoxia
- DNAD [extracellular]: symbol S_41; fixed. DNA Damage, Defective Telomeres, etc. This serves as an input signal to any kind of severe DNA damage.
- HIF1 [cytosol]: symbol S_1; initial 0; levels 0-1. Protein: Hypoxia-inducible factor 1-alpha Gene: HIF1A UniProt ID: Q16665 Gene ID: 3091
- cJun [cytosol]: symbol S_2; initial 0; levels 0-1. Protein: Transcription factor AP-1 Gene: JUN UniProt ID: P05412 Gene ID: 3725
- MKK [cytosol]: symbol S_3; initial 0; levels 0-1. MAP kinase kinase
- CDK2 [cytosol]: symbol S_4; initial 0; levels 0-1. Protein: Cyclin-dependent kinase 2 Gene: CDK2 UniProt ID: P24941 Gene ID: 1017
- STAT3 [cytosol]: symbol S_5; initial 0; levels 0-1. Protein: Signal transducer and activator of transcription 3 Gene: STAT3 UniProt ID: P40763 Gene ID: 6774
- IL1R [cytosol]: symbol S_6; initial 0; levels 0-1. Interleukin-1 receptor
- ATM [cytosol]: symbol S_7; initial 0; levels 0-1. Protein: protein kinase ataxia-telangiectasia mutated Gene: ATM UniProt ID: Q13315 Gene ID: 472
- p16INK4 [cytosol]: symbol S_8; initial 0; levels 0-1. Protein: Cyclin-dependent kinase inhibitor 2A Gene: CDKN2A UniProt ID: P42771 Gene ID: 1029
- GP130 [cytosol]: symbol S_9; initial 0; levels 0-1. Protein: Interleukin-6 receptor subunit beta Gene: IL6ST UniProt ID: P40189 Gene ID: 3572
- AP1 [cytosol]: symbol S_10; initial 0; levels 0-1. Activator protein 1 AP1 refers to dimeric transcription factors composed of Jun, Fos, or ATF. In this model, AP1 is a dimeric transcription factor composed of Jun and Fos.
- NFkB [cytosol]: symbol S_11; initial 0; levels 0-1. Nuclear factor NF-kappa-B
- ATR [cytosol]: symbol S_12; initial 0; levels 0-1. Protein: Serine/threonine-protein kinase ataxia telangiectasia and Rad3-related protein Gene: ATR UniProtID: Q13535 Gene ID: 545
- CEBPbeta [cytosol]: symbol S_13; initial 0; levels 0-1. Protein: CCAAT/enhancer-binding protein beta Gene: CEBPB UniProt ID: P17676 Gene ID: 1051
- TAK1 [cytosol]: symbol S_14; initial 0; levels 0-1. Protein: Mitogen-activated protein kinase kinase kinase 7 Gene: MAP3K7 UniProt ID: O43318 Gene ID: 6885
- p53 [cytosol]: symbol S_15; initial 0; levels 0-1. Protein: Cellular tumor antigen p53 Gene: TP53 UniProt ID: P04637 Gene ID: 7157
- MEKK [cytosol]: symbol S_16; initial 0; levels 0-1. Mitogen-activated protein kinase kinase kinase
- IL1 [cytosol]: symbol S_17; initial 0; levels 0-1. Interleukin-1
- NIK [cytosol]: symbol S_19; initial 0; levels 0-1. NF-kappaB-inducing kinase Protein: Mitogen-activated protein kinase kinase kinase 14 Gene: MAP3K14 UniProt ID: Q99558 Gene ID: 9606
- IKK [cytosol]: symbol S_20; initial 0; levels 0-1. Inhibitor of nuclear factor kappa-B kinase Subunits: Inhibitor of nuclear factor kappa-B kinase subunit alpha/Inhibitor of nuclear factor kappa-B kinase subunit beta Gene: CHUK/IKBKB UniProt ID: O15111/O14920 Gene ID: 1147/3551
- MEK1_2 [cytosol]: symbol S_21; initial 0; levels 0-1. Gene ID: 5604/ 5605 Protein: Dual specificity mitogen-activated protein kinase kinase 1/Dual specificity mitogen-activated protein kinase kinase 2 Gene: MAP2K1/MAP2K2 UniProt ID: Q02750/P36507
- IkB [cytosol]: symbol S_22; initial 0; levels 0-1. NF-kappa-B inhibitor
- JAK [cytosol]: symbol S_23; initial 0; levels 0-1. Tyrosine-protein kinases
- ERK1_2 [cytosol]: symbol S_24; initial 0; levels 0-1. Gene: MAPK3/MAPK1 UniProt ID: P27361/P28482 Protein: Mitogen-activated protein kinase 3/Mitogen-activated protein kinase 1 Gene ID: 5595/5594
- CDK4 [cytosol]: symbol S_25; initial 0; levels 0-1. Protein: Cyclin-dependent kinase 4 Gene: CDK4 UniProt ID: P11802 Gene ID: 1019
- MyD88 [cytosol]: symbol S_26; initial 0; levels 0-1. Protein: Myeloid differentiation primary response protein MyD88 Gene: MYD88 UniProt ID: Q99836 Gene ID: 17874
- IL6R [cytosol]: symbol S_27; initial 0; levels 0-1. Protein: Interleukin-6 receptor subunit alpha Interleukin-6 receptor Gene: IL6R UniProt ID: P08887 Gene ID: 3570
- MDM2 [cytosol]: symbol S_28; initial 0; levels 0-1. E3 ubiquitin-protein ligase Mdm2 Gene: MDM2 UniProt ID: Q00987 Gene ID: 4193
- IL6 [cytosol]: symbol S_29; initial 0; levels 0-1. Protein: Interleukin-6 Gene: IL6 UniProt ID: P05231 Gene ID: 3569
- p21 [cytosol]: symbol S_30; initial 0; levels 0-1. Protein: Cyclin-dependent kinase inhibitor 1 Gene: CDKN1A UniProt ID: P38936 Gene ID: 1026
- TRAF6 [cytosol]: symbol S_31; initial 0; levels 0-1. Protein: TNF receptor-associated factor 6 Gene: TRAF6 UniProt ID: Q9Y4K3 Gene ID: 7189
- CHK1 [cytosol]: symbol S_32; initial 0; levels 0-1. Protein: Serine/threonine-protein kinase Chk1 Gene: CHEK1 UniProt ID: O1475 Gene ID: 1111
- IRAK [cytosol]: symbol S_33; initial 0; levels 0-1. Interleukin-1 receptor-associated kinases
- pRB [cytosol]: symbol S_34; initial 0; levels 0-1. hyperphosphorylated retinoblastoma protein Protein: Retinoblastoma-associated protein Gene: RB1 UniProt ID: P06400 Gene ID: 5925
- Oncogene [cytosol]: symbol S_35; initial 0; levels 0-1. Oncogene induced senescence
- CHK2 [cytosol]: symbol S_36; initial 0; levels 0-1. Protein: Serine/threonine-protein kinase Chk2 Gene: CHEK2 UniProt ID: O96017 Gene ID: 11200
- Akt [cytosol]: symbol S_37; initial 0; levels 0-1. Protein: RAC-alpha serine/threonine-protein kinase Gene: AKT1 UniProt ID: P31749 Gene ID: 207
- PI3K [cytosol]: symbol S_38; initial 0; levels 0-1. Phosphoinositide 3-kinase
- E2F [cytosol]: symbol S_39; initial 0; levels 0-1. Transcription factor E2F
- cFos [cytosol]: symbol S_40; initial 0; levels 0-1. Protein: Proto-oncogene c-Fos Gene: FOS UniProt ID: P01100 Gene ID: 2353
- Elk1 [cytosol]: symbol S_42; initial 0; levels 0-1. Protein: ETS domain-containing protein Elk-1 Gene: ELK1 UniProt ID: P19419 Gene ID: 2002
- NEMO [cytosol]: symbol S_43; initial 0; levels 0-1. Protein: NF-kappa-B essential modulator Gene: IKBKG UniProt ID: Q9Y6K9 Gene ID: 8517
- SOCS3 [cytosol]: symbol S_44; initial 0; levels 0-1. Protein: Suppressor of cytokine signaling 3 Gene: SOCS3 UniProt ID: O14543 Gene ID: 9021
- p38 [cytosol]: symbol S_45; initial 0; levels 0-1. p38 MAPK kinases
- mTOR [cytosol]: symbol S_46; initial 0; levels 0-1. mammalian target of rapamycin Protein: Serine/threonine-protein kinase mTOR Gene: MTOR UniProt ID: P42345 Gene ID: 2475
- IL8 [cytosol]: symbol S_47; initial 0; levels 0-1. Protein: Interleukin-8 Gene: CXCL8 UniProt ID: P10145 Gene ID: 3576
- JNK [cytosol]: symbol S_48; initial 0; levels 0-1. c-Jun kinases
- TAB [cytosol]: symbol S_49; initial 0; levels 0-1. TGF-beta-activated kinases
- MKP1 [cytosol]: symbol S_50; initial 0; levels 0-1. Protein: Dual specificity protein phosphatase 1 Gene: DUSP1 UniProt ID: P28562 Gene ID: 1843
- RB  [cytosol]: symbol S_51; initial 0; levels 0-1. hypophosphorylated retinoblastoma protein Protein: Retinoblastoma-associated protein Gene: RB1 UniProt ID: P06400 Gene ID: 5925

Logical rules
- HIF1 [cytosol]: level 1 if S_18 = 1 and not (S_15 = 1); otherwise 0
   inputs: Hypoxia [extracellular] (activates), p53 [cytosol] (inhibits)
   Hypoxia activates HIF1. p53 inhibits HIF1 and is dominant to Hypoxia.
- cJun [cytosol]: level 1 if S_40 = 1 and (S_48 = 1 or S_45 = 1 or S_13 = 1 or S_24 = 1); otherwise 0
   inputs: JNK [cytosol] (activates), p38 [cytosol] (activates), CEBPbeta [cytosol] (activates), ERK1_2 [cytosol] (activates), cFos [cytosol] (activates)
   cFos activates cJun when CEBPbera, ERK1_2, JNK, or p38 is active.
- MKK [cytosol]: level 1 if S_14 = 1 or S_16 = 1; otherwise 0
   inputs: MEKK [cytosol] (activates), TAK1 [cytosol] (activates)
   MEKK and TAK1 activate MKK.
- CDK2 [cytosol]: level 1 if S_39 = 1 and not (S_30 = 1); otherwise 0
   inputs: E2F [cytosol] (activates), p21 [cytosol] (inhibits)
   E2F activates CDK2.
- STAT3 [cytosol]: level 1 if S_23 = 1 or S_40 = 1 and S_2 = 1 or S_46 = 1; otherwise 0
   inputs: JAK [cytosol] (activates), cJun [cytosol] (activates), mTOR [cytosol] (activates), cFos [cytosol] (activates)
   mTOR and JAK activate STAT3. cFos activates STAT3 when cJun is active.
- IL1R [cytosol]: level 1 if S_17 = 1; otherwise 0
   inputs: IL1 [cytosol] (activates)
   IL1 activates IL1R.
- ATM [cytosol]: level 1 if S_41 = 1; otherwise 0
   inputs: DNAD [extracellular] (activates)
   DNAD activates ATM.
- p16INK4 [cytosol]: level 1 if S_35 = 1 or S_41 = 1; otherwise 0
   inputs: DNAD [extracellular] (activates), Oncogene [cytosol] (activates)
   DNAD and Oncogene activate p16INK4.
- GP130 [cytosol]: level 1 if S_29 = 1; otherwise 0
   inputs: IL6 [cytosol] (activates)
   IL6 activates GP130.
- AP1 [cytosol]: level 1 if S_2 = 1 and S_40 = 1; otherwise 0
   inputs: cJun [cytosol] (activates), cFos [cytosol] (activates)
   cJun activates AP1 when cFos is active.
- NFkB [cytosol]: level 1 if S_20 = 1 and not (S_22 = 1); otherwise 0
   inputs: IkB [cytosol] (inhibits), IKK [cytosol] (activates)
   IKK activates NFkB. IkB inhibits NFkB and is dominant to IKK.
- ATR [cytosol]: level 1 if S_41 = 1; otherwise 0
   inputs: DNAD [extracellular] (activates)
   DNAD activates ATR.
- CEBPbeta [cytosol]: level 1 if S_42 = 1; otherwise 0
   inputs: Elk1 [cytosol] (activates)
   Elk1 activates CEBPbeta.
- TAK1 [cytosol]: level 1 if S_31 = 1 or S_49 = 1; otherwise 0
   inputs: TAB [cytosol] (activates), TRAF6 [cytosol] (activates)
   TAB and TRAF6 activate TAK1.
- p53 [cytosol]: level 1 if S_32 = 1 and not (S_28 = 1) or S_7 = 1 and not (S_28 = 1) or S_36 = 1 and not (S_28 = 1); otherwise 0
   inputs: MDM2 [cytosol] (inhibits), CHK1 [cytosol] (activates), ATM [cytosol] (activates), CHK2 [cytosol] (activates)
   ATM, CHK1, and CHK2 activate p53. MDM2 inhibits p53 and is dominant to ATM, CHK1, and CHK2.
- MEKK [cytosol]: level 1 if S_31 = 1; otherwise 0
   inputs: TRAF6 [cytosol] (activates)
   TRAF6 activates MEKK.
- IL1 [cytosol]: level 1 if S_11 = 1; otherwise 0
   inputs: NFkB [cytosol] (activates)
   NFkB activates IL1.
- NIK [cytosol]: level 1 if S_14 = 1; otherwise 0
   inputs: TAK1 [cytosol] (activates)
   TAK1 activates NIK
- IKK [cytosol]: level 1 if S_37 = 1 or S_43 = 1 or S_19 = 1; otherwise 0
   inputs: NIK [cytosol] (activates), NEMO [cytosol] (activates), Akt [cytosol] (activates)
   Akt, NEMO, and NIK activates IKK.
- MEK1_2 [cytosol]: level 1 if S_9 = 1 and S_29 = 1; otherwise 0
   inputs: GP130 [cytosol] (activates), IL6 [cytosol] (activates)
   GP130 activates MEK1_2 when IL6 is active.
- IkB [cytosol]: level 1 if S_11 = 1 and not (S_20 = 1 and S_43 = 1) or S_22 = 1 and not (S_20 = 1 and S_43 = 1); otherwise 0
   inputs: NFkB [cytosol] (activates), IkB [cytosol] (activates), NEMO [cytosol] (activates), IKK [cytosol] (inhibits)
   IkB and NFkB activate IkB. IKK inhibits IkB when NEMO is active and is dominant to IkB and NFkB.
- JAK [cytosol]: level 1 if S_27 = 1 and not (S_44 = 1); otherwise 0
   inputs: IL6R [cytosol] (activates), SOCS3 [cytosol] (inhibits)
   IL6R activates JAK. SOCS3 inhibits JAK and is dominant to IL6R.
- ERK1_2 [cytosol]: level 1 if S_21 = 1 and S_29 = 1; otherwise 0
   inputs: IL6 [cytosol] (activates), MEK1_2 [cytosol] (activates)
   MEK1_2 actuvates ERK1_2 when IL6 is active.
- CDK4 [cytosol]: level 1 if not (S_30 = 1 or S_8 = 1); otherwise 0
   inputs: p16INK4 [cytosol] (inhibits), p21 [cytosol] (inhibits)
   p16INK4 inhibits CDK4. p21 inhibits CDK4.
- MyD88 [cytosol]: level 1 if S_6 = 1; otherwise 0
   inputs: IL1R [cytosol] (activates)
   IL1R activates MyD88.
- IL6R [cytosol]: level 1 if S_29 = 1; otherwise 0
   inputs: IL6 [cytosol] (activates)
   IL6 activates IL6R.
- MDM2 [cytosol]: level 1 if S_15 = 1 and not (S_7 = 1); otherwise 0
   inputs: p53 [cytosol] (activates), ATM [cytosol] (inhibits)
   p53 activates MDM2. ATM inhibits p53 and is dominant to MDM2.
- IL6 [cytosol]: level 1 if S_11 = 1 or S_24 = 1 or S_13 = 1; otherwise 0
   inputs: NFkB [cytosol] (activates), CEBPbeta [cytosol] (activates), ERK1_2 [cytosol] (activates)
   CEBPbeta, ERK1_2, and NFkB activate IL6.
- p21 [cytosol]: level 1 if S_15 = 1 or S_1 = 1; otherwise 0
   inputs: HIF1 [cytosol] (activates), p53 [cytosol] (activates)
   HIF1 and p53 activate p21.
- TRAF6 [cytosol]: level 1 if S_33 = 1; otherwise 0
   inputs: IRAK [cytosol] (activates)
   IRAK activates TRAF6.
- CHK1 [cytosol]: level 1 if S_12 = 1; otherwise 0
   inputs: ATR [cytosol] (activates)
   ATR activates CHK1.
- IRAK [cytosol]: level 1 if S_26 = 1 or S_33 = 1 or S_6 = 1; otherwise 0
   inputs: MyD88 [cytosol] (activates), IRAK [cytosol] (activates), IL1R [cytosol] (activates)
   ILR, IRAK, and MyD88 activate IRAK.
- pRB [cytosol]: level 1 if S_4 = 1 or S_25 = 1; otherwise 0
   inputs: CDK2 [cytosol] (activates), CDK4 [cytosol] (activates)
   CDK2 and CDK4 activate pRB.
- Oncogene [cytosol]: level 1 if S_29 = 1 or S_47 = 1; otherwise 0
   inputs: IL6 [cytosol] (activates), IL8 [cytosol] (activates)
   IL6 and IL8 activate Oncogene.
- CHK2 [cytosol]: level 1 if S_7 = 1; otherwise 0
   inputs: ATM [cytosol] (activates)
   ATM activates CHK2.
- Akt [cytosol]: level 1 if S_38 = 1; otherwise 0
   inputs: PI3K [cytosol] (activates)
   PI3K activates Akt.
- PI3K [cytosol]: level 1 if S_23 = 1; otherwise 0
   inputs: JAK [cytosol] (activates)
   JAK activates PI3K.
- E2F [cytosol]: level 1 if S_34 = 1 and not (S_51 = 1) or S_39 = 1 and not (S_51 = 1); otherwise 0
   inputs: pRB [cytosol] (activates), E2F [cytosol] (activates), RB  [cytosol] (inhibits)
   E2F and pRB activate E2F. RB inhibits E2F and is dominant to E2F and pRB.
- cFos [cytosol]: level 1 if S_42 = 1 or S_13 = 1 or S_48 = 1 or S_45 = 1 or S_5 = 1; otherwise 0
   inputs: JNK [cytosol] (activates), p38 [cytosol] (activates), Elk1 [cytosol] (activates), CEBPbeta [cytosol] (activates), STAT3 [cytosol] (activates)
   CEBPbeta, Elk1, JNK, p38, and STAT3 activate cFos.
- Elk1 [cytosol]: level 1 if S_24 = 1; otherwise 0
   inputs: ERK1_2 [cytosol] (activates)
   ERK1_2 activates Elk1.
- NEMO [cytosol]: level 1 if S_41 = 1; otherwise 0
   inputs: DNAD [extracellular] (activates)
   DNAD activates NEMO.
- SOCS3 [cytosol]: level 1 if S_5 = 1; otherwise 0
   inputs: STAT3 [cytosol] (activates)
   STAT3 activates SOCS3.
- p38 [cytosol]: level 1 if S_3 = 1 and not (S_50 = 1); otherwise 0
   inputs: MKP1 [cytosol] (inhibits), MKK [cytosol] (activates)
   MKK activates p38. MKP1 inhibits p38 and is dominant to MKK.
- mTOR [cytosol]: level 1 if S_37 = 1; otherwise 0
   inputs: Akt [cytosol] (activates)
   Akt activates mTOR.
- IL8 [cytosol]: level 1 if S_10 = 1 or S_13 = 1 or S_11 = 1; otherwise 0
   inputs: NFkB [cytosol] (activates), AP1 [cytosol] (activates), CEBPbeta [cytosol] (activates)
   AP1, CEBPbeta, and NFkB active IL8.
- JNK [cytosol]: level 1 if S_3 = 1 and not (S_50 = 1); otherwise 0
   inputs: MKP1 [cytosol] (inhibits), MKK [cytosol] (activates)
   MKK activates JNK. MKP1 inhibits JNK and is dominant to MKK.
- TAB [cytosol]: level 1 if S_33 = 1 or S_31 = 1; otherwise 0
   inputs: IRAK [cytosol] (activates), TRAF6 [cytosol] (activates)
   IRAK and TRAF6 activates TAB.
- MKP1 [cytosol]: level 1 if S_10 = 1; otherwise 0
   inputs: AP1 [cytosol] (activates)
   AP1 activates MKP1.
- RB  [cytosol]: level 1 if not (S_4 = 1 or S_34 = 1 or S_25 = 1); otherwise 0
   inputs: pRB [cytosol] (inhibits), CDK2 [cytosol] (inhibits), CDK4 [cytosol] (inhibits)
   CDK2, CDK4, and pRB inhibits RB.